Possible Homo sapiens genes, matched automatically to the figure's text: PRKACB, PRKACG, PRKAR1A, PRKAR1B, PRKACA, HSP90B1, TRAP1, PRKAR2A, PRKAR2B, HSP90AB1, ZNF470

Caption: (A) A variety of environmental triggers modulate hypha formation through the cyclic AMP (cAMP)–protein kinase A (PKA) signalling pathway. Muramyl dipeptide and CO2 act directly on the adenylate cyclase Cyr1 and other signals, including amino acids and glucose, act on Cyr1 indirectly. Many signals act through the transcription factor Efg1 to activate the hypha-specific cyclin Hgc1. The cyclins Ccn1 and Hgc1 form complexes with the cyclin-dependent kinase (CDK) Cdc28. These complexes promote persistent actin polarization for hyphal growth. Farnesol is a quorum-sensing molecule that accumulates at high C. albicans cell densities and inhibits hyphal formation. Low temperatures inhibit hyphal formation through the inhibitory activity of the molecular chaperone heat shock protein 90 (Hsp90) on the PKA signalling pathway, which involves Ras1. The environmental triggers that induce signalling through the Ccn1 pathway are thought to be similar to those that induce signalling through the PKA pathway but the precise details of Ccn1 activation are unclear. (B) Additional environmental factors stimulate hypha formation through alternative signalling pathways. These factors include ambient pH (through the Rim101 pathway), physical embedding of C. albicans cells within a matrix (through the transcription factor Czf1), hypoxia (which involves the transcription factors Efg1 and Efh1) and low nitrogen due to starvation (which activates hyphal development by the transcription factor Cph1). (C) In addition, genotoxic stress by hydrogen peroxide (H2O2), UV radiation, hydroxyurea or gene deletions leading to DNA damage or interference with DNA replication cell-cycle checkpoints also cause cell filamentation. The alternative signalling mechanisms illustrated in parts A, B and C will yield different signalling outputs, and as a result the cell surface and immunological properties of these hyphal forms are likely to differ (denoted by the different colours of hyphae).
Paper: Candida albicans morphogenesis and host defence: discriminating invasion from colonization. Neil A.R. Gow, et al. Nat Rev Microbiol. ;10(2):112-122. PMC3624162, Figure 3
Pathway figure: Candida albicans morphogenesis and host defence: discriminating invasion from colonization
